Grb10: innate immunity interactions
Curated in InnateDB. Organism: Mus musculus.

Grb10 interacts with Kit (physical association). two hybrid, PMID 11809791; anti tag coimmunoprecipitation, fibroblast, kidney, PMID 11809791
Grb10 physically interacts with Raf1 (physical interaction). two hybrid, PMID 17535812
KIT interacts with Grb10 (physical association). pull down, megakaryocytic leukemia cell line, PMID 11809791
RAF1 physically interacts with Grb10 (physical interaction). anti tag coimmunoprecipitation, kidney cell line, PMID 17535812
YWHAE interacts with Grb10 (physical association). pull down, fibroblast, kidney, PMID 15722337; anti tag coimmunoprecipitation, fibroblast, kidney, PMID 15722337